GA2
KEGG compound C06135
Also called: GalNAc-beta1->4Gal-beta1->4Glc-beta1->1'Cer; GalNAc-beta1->4LacCer

Properties:
  Formula: C39H69N2O18R

Reactions:
  UDP-N-acetyl-D-galactosamine + Lactosylceramide <=> UDP + GA2 (R03490, EC 2.4.1.92)
  GA2 + H2O <=> Lactosylceramide + N-Acetyl-D-galactosamine (R03492, EC 3.2.1.52)
  CMP-N-acetylneuraminate + GA2 <=> CMP + N-Acetyl-D-galactosaminyl-(N-acetylneuraminyl)-D-galactosyl-D-glucosylceramide (R04630, EC 2.4.3.9)
  N-Acetyl-D-galactosaminyl-(N-acetylneuraminyl)-D-galactosyl-D-glucosylceramide + H2O <=> GA2 + N-Acetylneuraminate (R04634, EC 3.2.1.18)
  UDP-alpha-D-galactose + GA2 <=> UDP + GA1 (R05111, EC 2.4.1.62)
  GA1 + H2O <=> GA2 + D-Galactose (R05112, EC 3.2.1.23)

Pathways:
  Sphingolipid metabolism (map00600)

Networks:
  Sphingolipid degradation (nt06014)
  Lysosome (nt06551)

Comment:
  Generic compound in reaction hierarchy
  Same as: G00123

Cross-references:
  PubChem: 8392
  ChEBI: 27731
